Ligand: Oxandrolone
Organism: Homo sapiens

Receptors in cell-cell communication lists:
AR (Androgen receptor): listed by MetaLinksDB; metabolite binding; score 856; metabolite activation